Reaction: Xanthine + 2 S-Adenosyl-L-methionine <=> Theophylline + 2 S-Adenosyl-L-homocysteine
KEGG reaction R08410

[Equation]
Xanthine + 2 S-Adenosyl-L-methionine <=> Theophylline + 2 S-Adenosyl-L-homocysteine

[Compounds]
S-Adenosyl-L-methionine (C00019, C15H22N6O5S)
S-Adenosyl-L-homocysteine (C00021, C14H20N6O5S)
Xanthine (C00385, C5H4N4O2)
Theophylline (C07130, C7H8N4O2)

[Substrate-product pairs]
S-Adenosyl-L-methionine / S-Adenosyl-L-homocysteine (RC00003)
Xanthine / Theophylline (RC02171)

[Comment]
multi-step reaction
possibly intermediate ( or)
